L-arginine degradation via AST pathway in Shigella flexneri serotype 5b (strain 8401)

Class: Amino-acid degradation

Sub-pathway: L-glutamate and succinate from L-arginine
Step 1 of 5: Arginine N-succinyltransferase, gene astA (SFV_1473), UniProt Q0T4V4, EC 2.3.1.109
  succinyl-CoA + L-arginine = N(2)-succinyl-L-arginine + CoA + H(+) [RHEA:15185]
  Function: Catalyzes the transfer of succinyl-CoA to arginine to produce N(2)-succinylarginine.
  Evidence for the pathway: by sequence model
Step 4 of 5: N-succinylglutamate 5-semialdehyde dehydrogenase, gene astD (SFV_1474), UniProt Q0T4V3, EC 1.2.1.71
  N-succinyl-L-glutamate 5-semialdehyde + NAD(+) + H2O = N-succinyl-L-glutamate + NADH + 2 H(+) [RHEA:10812]
  Evidence for the pathway: by sequence model
Step 5 of 5: Succinylglutamate desuccinylase, gene astE (SFV_1476), UniProt Q0T4V2, EC 3.5.1.96
  N-succinyl-L-glutamate + H2O = L-glutamate + succinate [RHEA:15169]
  Cofactors: Zn(2+)
  Function: Transforms N(2)-succinylglutamate into succinate and glutamate.
  Evidence for the pathway: by sequence model
